Pathway figure: Meta-analysis of biomarkers for severe dengue infections
Paper: Meta-analysis of biomarkers for severe dengue infections. Kuan-Meng Soo, et al. PeerJ. 2017;5:e3589. PMC5602679, Figure 6
Text mining of the figure suggests these Homo sapiens genes: KDR, CCL5, VEGFC, CXCL8, IL7, TGFB1, TGFB3, IL10, IL18, TGFB2, VEGFA, CXCL10, TNF, VEGFD, PGF, VEGFB

Caption: During severe dengue infection (SDI), levels of soluble VEGFR2, TGF-β, IL-7, and RANTES are suppressed, whereas levels of IL-8, IL-18, and IL-10 increase significantly. VEGF-VEGFR2 signaling, IL-8, and TNF-α increase endothelial permeability by disrupting tight junctions and adherens junctions between endothelial cells. Changes in levels of IL-18, IL-7, TGF-β, RANTES, and IL-10 are related to prolonged inflammation during SDI.
